Caption: Reconstruction of the flavonoid synthesis pathway in D. huoshanense through joint analysis of structural genes and metabolites under stress conditions. The coding genes indicated by gene symbols are described as follows: PTAL, phenylalanine/tyrosine ammonia-lyase; 4CL, 4-coumarate-CoA ligase; CYP73A, trans-cinnamate 4-monooxygenase; CHS, chalcone synthase; E5.5.1, chalcone isomerase; HIDH, 2-hydroxyisoflavanone dehydratase; PAL, phenylalanine ammonia-lyase; C4H, cinnamate 4-hydroxylase; CYP75A, flavonoid 3′,5′-hydroxylase; CYP75B1, flavonoid 3′-monooxygenase; CYP81E, isoflavone/4′-methoxyisoflavanone 2′-hydroxylase; F3H, flavonoid 3-hydroxylase; and FLS, flavonol synthase
Paper: Synergistic Regulation at Physiological, Transcriptional, and Metabolic Levels in Dendrobium huoshanense Plants Under Combined Drought and High-Temperature Stress. Xingen Zhang, et al. Genes (Basel). 2025 Mar;16(3). PMC11942376, F6
Pathway figure: Reconstruction of the flavonoid synthesis pathway in D
